# Rhabdomyosarcoma (part 1 of 2)
Organism: Homo sapiens
SIGNOR pathway: SIGNOR-RMSView

Rhabdomyosarcoma (RMS) is a relatively rare cancer but is the most common form of soft-tissue sarcomas in young adults children and children. RMS can originate as a consequence of myogenic precursors failing to differentiate into normal muscle and is characterised by two major subtypes, embryonal RMS (ERMS) and alveolar RMS (ARMS). ERMS is the most common form of the disease, comprises about 60% of cases, and has a more favourable outcome than ARMS. It's characterized by a wide range of genetic aberrations and the most frequent is the loss of heterozygosity at the 11p15 locus, a region that encodes insulin-like growth factor 2 (IGF2). ARMS is the most aggressive form of RMS with a poorer prognosis and more prone to metastasis. It's characterized by genetic translocations that result in chimeric protein that fuse the DNA binding domain of the paired box proteins 3 or 7 (PAX3 or PAX7) to the transactivation domain of a forkhead transcription factor (FOXO1). RMS display many defects in growth-factor signalling pathways and cell-cycle checkpoints that lead to cell growth and proliferation. The most frequently affected pathways are fibroblast growth factor (FGF), insulin-like growth factor (IGF), hepatocyte growth factor, and platelet-derived growth factor. PAX-FOXO1 proteins can activate these pathways by transcriptional activation of IGFR1, FGFR4, MET (c-Met) and PDGFRA genes. In 93% of RMS cases there is an alteration of the receptor tyrosine kinase/RAS/ PI3K axis and that alterations appeared to hinge on the FGF and IGF pathways. FGF and IGF pathways converge on cell-cycle regulators such as the cell-cycle regulator p21 (CDKN1A), and the cell-cycle regulator p14 (CDKN2A). p21 is induced in myoblast differentiation and blocks cell-cycle progression ; is regulated by MyoD and myogenin in normal muscle cells and the inactivation of these proteins in RMS contributes to the silencing of p21. p14 is tumour suppressor and copy number deletions in CDKN2A were found in 2% of the RMS cancers. TBX2, a T-box gene family member, is overexpressed in both ERMS and ARMS cells. it is regulated by PAX3 and was found to induce a downregulation of p14 and to be a direct repressor of p21 in RMS.

Causal relations, from stimulus to outcome:
1. PDGFB (Platelet-derived growth factor subunit B) up-regulates the activity of PDGFRA by binding.
  Evidence (PMID 11331882; Homo sapiens): Pdgf-b activates both pdgfr-alpha and pdgfr-beta
2. IGF2 (Insulin-like growth factor 2) up-regulates the activity of IGF1R by binding.
  Evidence (PMID 22810696; Homo sapiens): These results strongly suggest that the IGF2–IGF1R–IRS2 axis signals to PI3K in CRC and imply that therapeutic targeting of the pathway could act to block PI3K activity in this subset of patients.
3. PDGFA (Platelet-derived growth factor subunit A) up-regulates PDGFRA by binding.
  Evidence (PMID 11803579; Homo sapiens, muscle, lung): Platelet-derived growth factors (pdgf) constitute a family of four gene products (pdgf-a-d) acting by means of two receptor tyrosine kinases, pdgfr alpha and beta. Three of the ligands (pdgf-a, -b, and -c) bind to pdgfr alpha with high affinity.
4. IGF1 (Insulin-like growth factor 1) up-regulates IGF1R by binding.
  Evidence (PMID 19029956; Homo sapiens): At the cellular level, the ligands IGF1, IGF2 and insulin bind to various members of the insulin receptor (IR) - IGF1 receptor (IGF1R) family.
5. IGF1 up-regulates the activity of IGF1R by binding.
  Evidence (PMID 21798082; Homo sapiens): Binding of IGF1 to its receptor leads to activation of its intrinsic tyrosine kinase and autophosphorylation, thus generating docking sites for insulin receptor substrate (IRS), which is also phosphorylated by the IGF1 receptor.
6. FGF1 (Fibroblast growth factor 1) up-regulates FGFR4 by binding.
  Evidence (PMID 1385111; Homo sapiens): Our results establish an fgf binding profile for fgfr-4 with afgf having the highest affinity, followed by k-fgf/hst-1 and bfgf. In addition, fgf-6 was found to bind to fgfr-4 in ligand competition experiments. Ligands binding to fgfr-4 induced receptor autophosphorylation and phosphorylation of a set of cellular polypeptides.
7. IGF1R (Insulin-like growth factor 1 receptor) up-regulates IGF1R by phosphorylation at Tyr973 (RLGNGVLyASVNPEY), Tyr1165 (RDIYETDyYRKGGKG).
  Evidence (PMID 7493944; in vitro): The insulin-like growth factor type I (IGF-I) receptor can become tyrosine phosphorylated and enzymatically activated either in response to ligand or because of the activity of the Src tyrosine kinase. We mapped the sites of IGF-I receptor autophosphorylation to peptides representing three different receptor domains: tyrosines 943 and 950 in the juxtamembrane region; tyrosines 1131, 1135, and 1136 within the kinase domain; and tyrosine 1316 in the carboxyl-terminal domain.
  Evidence (PMID 7493944; Homo sapiens): Insulin and insulin-like growth factor (IGF-I) receptors are heterotetrameric proteins consisting of two alpha-and two beta-subunits and members of the transmembrane tyrosine kinase receptors. Specific ligand binding to the receptor triggers a cascade of intracellular events, which begins with autophosphorylation of several tyrosine residues of the beta-subunit of the receptor.
8. IGF1R up-regulates the activity of IGF1R by phosphorylation at Tyr1161 (FGMTRDIyETDYYRK), Tyr1166 (DIYETDYyRKGGKGL), Tyr980 (YASVNPEyFSAADVY), Tyr1346 (SFDERQPyAHMNGGR).
  Evidence (PMID 8940173; in vitro): The insulin-like growth factor type I (IGF-I) receptor can become tyrosine phosphorylated and enzymatically activated either in response to ligand or because of the activity of the Src tyrosine kinaseWe mapped the sites of IGF-I receptor autophosphorylation to peptides representing three different receptor domains: tyrosines 943 and 950 in the juxtamembrane region; tyrosines 1131, 1135, and 1136 within the kinase domain; and tyrosine 1316 in the carboxyl-terminal domain.
  Evidence (PMID 7493944; Homo sapiens): Insulin and insulin-like growth factor (igf-i) receptors are heterotetrameric proteins consisting of two alpha-and two beta-subunits and members of the transmembrane tyrosine kinase receptors. Specific ligand binding to the receptor triggers a cascade of intracellular events, which begins with autophosphorylation of several tyrosine residues of the beta-subunit of the receptor.
  Evidence (PMID 7493944; in vitro): The insulin-like growth factor type I (IGF-I) receptor can become tyrosine phosphorylated and enzymatically activated either in response to ligand or because of the activity of the Src tyrosine kinase. We mapped the sites of IGF-I receptor autophosphorylation to peptides representing three different receptor domains: tyrosines 943 and 950 in the juxtamembrane region; tyrosines 1131, 1135, and 1136 within the kinase domain; and tyrosine 1316 in the carboxyl-terminal domain.
9. IGF1R up-regulates PDPK1 by phosphorylation at Tyr373 (SEDDEDCyGNYDNLL), Tyr376 (DEDCYGNyDNLLSQF).
  Evidence (PMID 20643654; Homo sapiens): Previous studies indicate that optimal activation of PDK1 requires phosphorylation of Tyr373/376 (11, 12, 14, 17), and growth factor receptor activation leads to PDK1 recruitment to the plasma membrane, followed by sequential phosphorylation of Tyr9 and then Tyr373/376
  Evidence (PMID 20643654; Homo sapiens): Previous studies indicate that optimal activation of PDK1 requires phosphorylation of Tyr373/376, and growth factor receptor activation leads to PDK1 recruitment to the plasma membrane, followed by sequential phosphorylation of Tyr9 and then Tyr373/376
  Evidence (PMID 20044479; in vitro): IGF-1R Directly Interacts with and Phosphorylates PDK1 in Vitro
  Evidence (PMID 20044479; Homo sapiens): We have described that upon ligand binding, igf-1r directly interacts with and phosphorylates pdk1 at tyr373/376
10. IGF1R up-regulates the activity of AKT (protein family) (indirect).
  Evidence (PMID 11715022; Mus musculus, C2C12 cell): we show that IGF-1 unexpectedly acts via Akt to antagonize calcineurin signalling during myotube hypertrophy.
11. PDGFRA (Platelet-derived growth factor receptor alpha) up-regulates the activity of PDGFRA by phosphorylation at Tyr988 (RVDSDNAyIGVTYKN), Tyr762 (SDIQRSLyDRPASYK), Tyr1018 (RLSADSGyIIPLPDI).
  Evidence (PMID 7535778; Sus scrofa, porcine aortic endothelial cell): We have identified two autophosphorylation sites, Tyr-988 and Tyr-1018, in the platelet-derived growth factor (PDGF) alpha-receptor carboxyl-terminal tail, which are involved in binding of phospholipase C-gamma (PLC-gamma). We conclude that phosphorylated Tyr-988 and Tyr-1018 in the PDGF α-receptor carboxyl-terminal tail bind PLC-γ, but this association leads to only a relatively low level of tyrosine phosphorylation and activation of PLC-γ.
  Evidence (PMID 9546424; Sus scrofa): Tyr-762 is an autophosphorylation site in the human platelet-derived growth factor (PDGF) alpha-receptor. Crk proteins associate with phosphorylated Tyr-762 in the PDGF a-receptor in vivo
12. PDGFRA up-regulates ERK1/2 (protein family) (indirect).
  Evidence (PMID 24743741; Homo sapiens): To further investigate the signaling pathway through which PDGFRαpromotes the proliferation of PDGFRα+ cells, we used inhibitors of PI3K-Akt and Ras-MAPK pathways, which are known to be downstream signaling pathways of PDGFRα. Thus, both PI3K-Akt and MEK2-MAPK pathways are necessary for PDGFRα-driven proliferation.
13. PDGFRA up-regulates the activity of SRC by phosphorylation at Tyr419 (RLIEDNEyTARQGAK).
  Evidence (PMID 15489898; Homo sapiens): The increased Src activity is mainly due to the phosphorylation of Tyr-419, rather than the dephosphorylation of Tyr-530 of Src protein. PDGFR, not FAK or EGFR, appears to be the upstream protein tyrosine kinase responsible for the detachment-induced Src activation in the lung tumor cells.
14. FGFR4 (Fibroblast growth factor receptor 4) up-regulates FGFR4 by phosphorylation at Tyr642 (RGVHHIDyYKKTSNG), Tyr643 (GVHHIDYyKKTSNGR).
  Evidence (PMID 18670643; Homo sapiens, prostate gland cancer cell): Binding of fgf to fgf receptors leads to receptor dimerization and subsequent tyrosine autophosphorylation and phosphorylation of target substrates. Autophosphorylation on tyrosine is considered to have at least two functions. One such function is the stimulation of the intrinsic protein tyrosine kinase activity by an allosteric mechanismthis antibody specifically recognizes tyr642/643 in fgfr-4.
15. FGFR4 up-regulates the activity of FGFR4 by phosphorylation at Tyr754 (LLAVSEEyLDLRLTF).
  Evidence (PMID 8576110; in vitro): Analysis of the major autophosphorylation site Y754F mutant of FGFR-4 showed that binding of p85 and its serine phosphorylation were independent of receptor autophosphorylation at this site.
16. FGFR4 up-regulates the activity of STAT3 by phosphorylation at Tyr705 (DPGSAAPyLKTKFIC).
  Evidence (PMID 10918587; Homo sapiens): Activation of Stat1 and Stat3 by FGFR derivatives. Lysates of 293T cells transfected as indicated were analysed by Western blotting using Phospho-Stat1 (Y701) antisera (top) or Stat1 antisera (bottom). (b) The same lysates in (a) were re-examined for phosphorylated Stat3 by Western blotting with Phospho-Stat3 (Y705) (top). all three FGFR family members examined here are able to lead to Stat activation. Expression of the 'TDII-like' derivatives of FGFR1, FGFR3, and FGFR4, as well as myrR1-WT, led to phosphorylation of both Stat1 and Stat3.
17. PDPK1 (3-phosphoinositide-dependent protein kinase 1) destabilizes PDPK1 by phosphorylation at Ser241 (SKQARANsFVGTAQY).
  Evidence (PMID 12177059; in vitro): PDK1 kinase activity is negatively regulated by binding to 14-3-3 through the PDK1 autophosphorylation site Ser-241. PDK1 binds to 14-3-3 in vivo and in vitro through the residues surrounding the autophosphorylation site Ser-241 and that the association is achieved only when Ser-241 has been phosphorylated
18. PDPK1 up-regulates the activity of AKT (protein family) by phosphorylation at Thr308 (KDGATMKtFCGTPEY).
  Evidence (PMID 15718470; Homo sapiens): Akt/PKB activation requires the phosphorylation of Thr308 in the activation loop by the phosphoinositide-dependent kinase 1 (PDK1) and Ser473 within the carboxyl-terminal hydrophobic motif by an unknown kinase.
  Evidence (PMID 15743829; Homo sapiens): 3-phosphoinositide-dependent kinase 1 (PDK1) phosphorylates the activation loop of a number of protein serine/threonine kinases of the AGC kinase superfamily, including protein kinase B (PKB; also called Akt),
  Evidence (PMID 10226025; Rattus norvegicus, brain): Protein kinase B (PKB) is activated by phosphorylation of Thr308 and of Ser473. Thr308 is phosphorylated by the 3-phosphoinositide-dependent protein kinase-1 (PDK1) but the identity of the kinase that phosphorylates Ser473 (provisionally termed PDK2) is unknown.
  Evidence (PMID 9512493; Homo sapiens, muscle, skeletal muscle, myotube): The activation of PKBbeta and PKBamma by PDK11 was accompanied by the phosphorylation of the residues equivalent to Thr308 in PKBalpha, namely Thr309 (PKBbeta) and Thr305 (PKBgamma)
  Evidence (PMID 12808134; Mus musculus): Akt1 and akt2 are phosphorylated and activated by the protein kinase pdk1 at thr-308 or thr-309, respectively, in the activation t-loop, and further activation occurs through phosphorylation at ser-473 or ser-474, respectively. In this paper, we demonstrate that this is indeed the case, and report the purification and initial characterization of a 3 phosphoinositide-dependent protein kinase, pdk1, which activates pkb by phosphorylating it at thr308. Akt is directly phosphorylated and activated by pdk1. Akt/pkb activation requires the phosphorylation of thr308 in the activation loop by the phosphoinositide-dependent kinase 1 (pdk1).
19. PDPK1 up-regulates the activity of PDPK1 by phosphorylation at Ser241 (SKQARANsFVGTAQY).
  Evidence (PMID 11481331; Homo sapiens): In terms of the modulation of PDK1 activity by reversible phosphorylation, five pS sites have been identified on PDK1 in vivo, but only one of these sites, Ser-241 in the activation loop of PDK1, is essential for activity. It seems likely that PDK1 autophosphorylates itself on this residue.
  Evidence (PMID 10455013; Homo sapiens): Pdk1 is itself phosphorylated in vivo and whether phosphorylation plays a role in regulating its activity/ phosphorylation of ser-241 is essential for the activity of 3-phosphoinositide-dependent protein kinase-1
20. PDPK1 acts, with unknown effect, on PDPK1 by phosphorylation at Ser410 (GLPQRSGsNIEQYIH), Ser25 (VVLCSCPsPSMVRTQ), Ser396 (SSSSSSHsLSASDTG), Ser393 (MQVSSSSsSHSLSAS).
  Evidence (PMID 10455013; Homo sapiens): 3-phosphoinositide-dependent protein kinase-1 (pdk1) expressed in unstimulated 293 cells was phosphorylated at ser-25, ser-241, ser-393, ser-396 and ser-410 and the level of phosphorylation of each site was unaffected by stimulation with insulin-like growth factor-1. Mutation of ser-241 to ala abolished pdk1 activity, whereas mutation of the other phosphorylation sites individually to ala did not affect pdk1 activity
21. PDPK1 up-regulates AKT (protein family) by phosphorylation.
  Evidence (PMID 21798082; Homo sapiens): Positive feedback involves mtorc2, which phosphorylates akt at serine 473, a phosphorylation required for maximum activation of akt in addition to phosphorylation at threonine 308 by pdk1.
22. PDPK1 up-regulates MEK1/2 (protein family) by phosphorylation.
  Evidence (PMID 15175348; Homo sapiens): The identified pdk1 phosphorylation sites in mek1 and mek2 are ser222 and ser226, respectively, and are known to be essential for full activation.
23. PDPK1 up-regulates the activity of MEK1/2 (protein family) by phosphorylation.
  Evidence (PMID 15175348; Homo sapiens, HEK-293 cell): In vitro kinase assay revealed that the direct targets of pdk1 in the mapk pathway were the upstream mapk kinases mek1 and mek2. The identified pdk1 phosphorylation sites in mek1 and mek2 are ser222 and ser226, respectively, and are known to be essential for full activation
24. SRC (Proto-oncogene tyrosine-protein kinase Src) up-regulates IGF1R by phosphorylation at Tyr1165 (RDIYETDyYRKGGKG), Tyr1166 (DIYETDYyRKGGKGL), Tyr1161 (FGMTRDIyETDYYRK).
  Evidence (PMID 8940173; Homo sapiens): Src phosphorylates the insulin-like growth factor type i receptor on the autophosphorylation sites. Requirement for transformation by srcsrc kinase can substitute for the receptor kinase in phosphorylating and activating the igf-i receptor
  Evidence (PMID 7493944; in vitro): The insulin-like growth factor type I (IGF-I) receptor can become tyrosine phosphorylated and enzymatically activated either in response to ligand or because of the activity of the Src tyrosine kinaseWe mapped the sites of IGF-I receptor autophosphorylation to peptides representing three different receptor domains: tyrosines 943 and 950 in the juxtamembrane region; tyrosines 1131, 1135, and 1136 within the kinase domain; and tyrosine 1316 in the carboxyl-terminal domain.
25. SRC up-regulates the activity of IGF1R by phosphorylation at Tyr980 (YASVNPEyFSAADVY), Tyr1161 (FGMTRDIyETDYYRK), Tyr973 (RLGNGVLyASVNPEY), Tyr1346 (SFDERQPyAHMNGGR), Tyr1166 (DIYETDYyRKGGKGL).
  Evidence (PMID 8940173; in vitro): The insulin-like growth factor type I (IGF-I) receptor can become tyrosine phosphorylated and enzymatically activated either in response to ligand or because of the activity of the Src tyrosine kinaseWe mapped the sites of IGF-I receptor autophosphorylation to peptides representing three different receptor domains: tyrosines 943 and 950 in the juxtamembrane region; tyrosines 1131, 1135, and 1136 within the kinase domain; and tyrosine 1316 in the carboxyl-terminal domain.
  Evidence (PMID 7493944; in vitro): The insulin-like growth factor type I (IGF-I) receptor can become tyrosine phosphorylated and enzymatically activated either in response to ligand or because of the activity of the Src tyrosine kinaseWe mapped the sites of IGF-I receptor autophosphorylation to peptides representing three different receptor domains: tyrosines 943 and 950 in the juxtamembrane region; tyrosines 1131, 1135, and 1136 within the kinase domain; and tyrosine 1316 in the carboxyl-terminal domain.
26. SRC up-regulates SRC by phosphorylation at Tyr216 (KLDSGGFyITSRTQF), Tyr419 (RLIEDNEyTARQGAK).
  Evidence (PMID 12753909; Homo sapiens, breast cancer cell): This study establishes that her2/hrg signaling selectively upregulates tyr phosphorylation of c-src at tyr-215 located within the sh2 domain, increases c-src kinase activity
  Evidence (PMID 7578094; Homo sapiens): These data are consistent with autophosphorylation on y-419 as predicted. Intermolecular autophosphorylation is consistent with the ability of srctk to dimerize, which is analogous to activation of receptor tyrosine kinases such as the egf receptor kinase in response to growth factors.
27. SRC up-regulates PDPK1 by phosphorylation at Tyr373 (SEDDEDCyGNYDNLL), Tyr376 (DEDCYGNyDNLLSQF).
  Evidence (PMID 20643654; Homo sapiens): Src-dependent pdk1 tyr373/376 tyrosine phosphorylation. / optimal activation of pdk1 requires phosphorylation of tyr373/376
28. SRC up-regulates the activity of AKT (protein family) by phosphorylation at Tyr326 (EVLEDNDyGRAVDWW), Tyr315 (TFCGTPEyLAPEVLE).
  Evidence (PMID 11445557; Chlorocebus aethiops, COS cell): Regulation of Akt/PKB Activation by Tyrosine PhosphorylationAs shown in Fig. 2 d, while mutation of Tyr340 has little effect on either tyrosine phosphorylation or kinase activity of Akt induced by Src527F, substitution of Tyr315 or Tyr326 with a phenylalanine, respectively, dramatically reduces both the tyrosine phosphorylation and kinase activity of Akt. The combination of these two mutations abolishes Src-induced tyrosine phosphorylation of Akt as well as its kinase activity.
  Evidence (PMID 12600984; Homo sapiens, HEK-293 cell): We also showed that phosphorylation of Tyr-315 in Akt induced by Src or EGF is dependent on the integrity of this proline-rich motif. Furthermore, the Akt mutant lacking this proline motif fails to block the transcription activity of Forkhead in 293 cells and poorly stimulates the proliferation of Madin-Darby canine kidney cells. Taken together, our data suggest that the interaction between the SH3 domain of Src family kinases and the proline-rich motif in the C-terminal regulatory region of Akt is required for tyrosine phosphorylation of Akt and its subsequent activation.
29. SRC up-regulates the activity of STAT3 by phosphorylation at Tyr705 (DPGSAAPyLKTKFIC).
  Evidence (PMID 14551213; Homo sapiens, HEK-293 cell): In the present study, we have delineated the mechanism by which Galpha16 stimulates STAT3 in human embryonic kidney 293 cells. A constitutively active Galpha16 mutant, Galpha16QL, stimulated STAT3-dependent luciferase activity as well as the phosphorylation of STAT3 at both Tyr705 and Ser727.The involvement of tyrosine kinases such as c-Src and Janus kinase 2 and 3 (JAK2 and JAK3) in Galpha16QL-induced activation of STAT3 was illustrated by the combined use of selective inhibitors and dominant negative mutants.
  Evidence (PMID 9566874; Mus musculus, NIH-3T3 cell): Previous studies have demonstrated that one STAT family member, Stat3, possesses constitutively elevated tyrosine phosphorylation and DNA-binding activity in fibroblasts stably transformed by the Src oncoprotein.We conclude that Stat3 activation by the Src oncoprotein leads to specific gene regulation and that Stat3 is one of the critical signaling pathways involved in Src oncogenesis.
30. SRC up-regulates the activity of PDPK1 by phosphorylation at Tyr9 (ARTTSQLyDAVPIQS).
  Evidence (PMID 11481331; Homo sapiens): Using site-directed mutants, we show that, although phosphorylation on tyr-373/376 is important for pdk1 activity, phosphorylation on tyr-9 has no effect on the activity of the kinase. Both of these residues can be phosphorylated by v-src tyrosine kinase in vitro, and co-expression of v-src leads to tyrosine phosphorylation and activation of pdk1.
31. SRC down-regulates the activity of SRC by phosphorylation at Tyr530 (FTSTEPQyQPGENL).
  Evidence (PMID 8755732; Homo sapiens): Rapid digestion of pp60c-src tyrosine kinase (src TK) in combination with electrospray ionization mass spectrometry enabled the determination of the time course for autophosphorylation of three tyrosine sites (Y338, Y419, and Y530) and a correlation with src TK activity. Here, conditions were identified which promoted essentially complete autophosphorylation of y530. Phosphorylation of y530 was directly correlated to a decrease in tyrosine kinase activity
32. SRC down-regulates the activity of CTNNB1 by phosphorylation at Tyr86 (VADIDGQyAMTRAQR).
  Evidence (PMID 11279024; Homo sapiens, SW-480 cell): beta-catenin is a good substrate of pp60c- srctyrosine kinase in vitro;this kinase modifies specifically tyr-86 and tyr-654although consistently detected, this negative effect of tyr-86 phosphorylation on tbp binding was clearly less important than the positive effect observed after tyr-654 phosphorylation.
33. SRC up-regulates the activity of GAB1 by phosphorylation at Tyr259 (ASVDSSLyNLPRSYS), Tyr373 (ASDTDSSyCIPTAGM), Tyr627 (KGDKQVEyLDLDLDS), Tyr317 (PPTPGNTyQIPRTFP).
  Evidence (PMID 19881549; Homo sapiens, HEK-293 cell): Using both mutagenesis and mass spectrometry approaches, y242, y259, y317, y373 and y627 of gab1 were identified to be phosphorylated by c-src a gab1 mutant with substitutions of the src phosphorylation sites failed to promote hgf-induced dna synthesis
34. SRC up-regulates KRAS by phosphorylation.
  Evidence (PMID 9096340; Homo sapiens): Expression of v-src, a transforming nonreceptor tyrosine kinase, results in ras activation, and ras function in nih 3t3 cells suppresses transformation by v-src, indicating that in these cells ras-dependent signaling pathways are required for v-src to exert its biological effects.
35. SRC up-regulates the activity of CTNNB1 by phosphorylation at Tyr654 (RNEGVATyAAAVLFR).
  Evidence (PMID 11279024; Homo sapiens): Beta-catenin is a good substrate of pp60c- src tyrosine kinase in vitro;this kinase modifies specifically tyr-86 and tyr-654,although consistently detected, this negative effect of tyr-86 phosphorylation on tbp binding was clearly less important than the positive effect observed after tyr-654 phosphorylation.
36. SRC up-regulates GAB1 by phosphorylation at Tyr242 (FFQQQMIyDSPPSRA).
  Evidence (PMID 19881549; Homo sapiens): Using both mutagenesis and mass spectrometry approaches, y242, y259, y317, y373 and y627 of gab1 were identified to be phosphorylated by c-src a gab1 mutant with substitutions of the src phosphorylation sites failed to promote hgf-induced dna synthesis
37. SRC up-regulates CTNNB1 by phosphorylation at Tyr333 (NIMRTYTyEKLLWTT).
  Evidence (PMID 22056988; Homo sapiens): Egfr activation induces translocation of pkm2 into the nucleus, where k433 of pkm2 binds to c-src-phosphorylated y333 of _-cateninthese findings reveal that egf induces _-catenin transactivation via a mechanism distinct from that induced by wnt/wingless and highlight the essential non-metabolic functions of pkm2 in egfr-promoted _-catenin transactivation, cell proliferation and tumorigenesis
38. SRC up-regulates the activity of KRAS by phosphorylation at Tyr64 (DTAGQEEySAMRDQY), Tyr32 (QNHFVDEyDPTIEDS).
  Evidence (PMID 34725361; Homo sapiens): Src phosphorylation promotes the intrinsic exchange rate of KRAS Q61H. Wild-type and Q61H-mutant KRAS are both phosphorylated by Src on Tyr32 and Tyr64 and dephosphorylated by SHP2, however, SHP2i does not reduce ERK phosphorylation in KRAS Q61H cells.
39. SRC acts, with unknown effect, on GRB2 by phosphorylation at Tyr160 (QVPQQPTyVQALFDF).
  Evidence (PMID 20554525; Homo sapiens, HEK-293 cell): In our work we show that, in contrast to BCR-ABL and prolactin, NPM-ALK phosphorylates Grb2 mainly in Tyr160)Previous reports suggested an inhibitory role of Grb2 Tyr7, Tyr37, Tyr52, and Tyr209 phosphorylation in receptor tyrosine kinase signaling (16) (43). Instead, in our system Grb2 Tyr160 mutation was not show to have a role in ALCL proliferation.
40. STAT3 (Signal transducer and activator of transcription 3) up-regulates Proliferation (phenotype) (indirect).
  Evidence (PMID 25194572; Homo sapiens, satellite cell): STAT3 signaling controls satellite cell expansion and skeletal muscle repair
  Evidence (PMID 30029643; Homo sapiens, mesenchymal stem cell, skeletal muscle): In summary, our results indicate IL-15 can stimulate the proliferation of FAPs through Jak-STAT pathway.
  Evidence (PMID 18177723; Homo sapiens, satellite cell): Altogether, these data demonstrate that IL-6 loss results in deficient STAT3 signaling in activated satellite cells, leading to their reduced proliferation and myogenic progression, and highlight the major role played by the IL-6/STAT3 axis in controlling these processes during compensatory hypertrophy.
41. STAT3 increases the expression of HGF by transcriptional regulation.
  Evidence (PMID 11278729; Mus musculus): Coexpression of activated c-Src and Stat3 synergistically induced strong HGF promoter activity in SP1 cells
42. STAT3 increases the expression of MYOD1 by transcriptional regulation (indirect).
  Evidence (PMID 25194572; Mus musculus): Here we show that IL-6-activated Stat3 signaling regulates satellite cell behavior, promoting myogenic lineage progression through myogenic differentiation 1 (Myod1) regulation. IL-6 stimulation promoted an increase in the mRNA levels of both Stat3 and Myod1. Stat3 mediated this effect, as IL-6–dependent Myod1 upregulation was impaired after infection with the shStat3 lentivirus.
43. STAT3 increases the expression of MYC (indirect).
  Evidence (PMID 21408055; Homo sapiens, skeletal muscle): Additionally, cMyc, a STAT3 downstream gene, was significantly up-regulated in SCs at T24 versus PRE [...]An increase in the number of cMyc+ SCs indicated that human SCs were induced to proliferate under the control of STAT3 signaling.
44. ERK1/2 (protein family: MAPK3, MAPK1) down-regulates BRAF by phosphorylation at Thr401 (STTGLSAtPPASLPG).
  Evidence (PMID 21135229; Homo sapiens): We show that b-raf is a calcineurin substrate;among calcineurin target residues on b-raf is t401, a site of negative feedback phosphorylation by erk1/2. Blocking calcineurin activity in _ cells prevents dephosphorylation of b-raf t401 and decreases b-raf and erk1/2 activities.
45. ERK1/2 (protein family) up-regulates Survival (phenotype) (indirect).
  Evidence (PMID 15526160; Homo sapiens, mast cell): Numerous studies have implicated the critical importance of the Ras/Erk pathway in cell division and survival
  Evidence (PMID 11602185; Homo sapiens, monocyte, skeletal muscle): The GM-CSF promoted cell survival and proliferation correlated with MEK-1 dependent ERK1/2, Elk-1 and CREB phosphorylation and Egr-1, c-Fos expression as well as with increased STAT-5, AP-1, c-Myb and NF-kappaB DNA-binding.
46. ERK1/2 (protein family) down-regulates the activity of SOS1 by phosphorylation at Ser1197 (KAYSPRYsISDRTSI), Ser1132 (TLPHGPRsASVSSIS), Ser1167 (ESAPAESsPSKIMSK).
  Evidence (PMID 20724475; Homo sapiens, lung, breast): ERK activation was sufficient for the SOS1 phosphorylation and resulting inhibition of EGF-induced Ras activation. This result also showed that SOS1 could be phosphorylated by ERK in the absence of association with EGFR at the plasma membrane, which is a phosphotyrosine-dependent process.
  Evidence (PMID 8816480; Chlorocebus aethiops, COS cell): In this report, we describe the identification of five map kinase sites (s-1137, s-1167, s-1178, s-1193, and s-1197) on hsos1Replacing the MAP kinase phosphorylation sites with alanine residues results in an increase in the binding affinity of Grb2 to hSos1
47. ERK1/2 (protein family) down-regulates the activity of MEK1/2 (protein family) by phosphorylation.
  Evidence (PMID 10567369; Homo sapiens, HEK-293 cell): An ERK2-binding site at the N terminus of MEK1 was reported to mediate their stable association. We examined the importance of this binding site in the feedback phosphorylation of mek1 on thr(292) and thr(386) by erk2
  Evidence (PMID 14993270; Chlorocebus aethiops, COS cell): We propose that activation of erk during adhesion creates a feedback system in which erk phosphorylates mek1 on t292, and this in turn blocks additional s298 phosphorylation in response to integrin signaling.
48. ERK1/2 (protein family) destabilizes CDKN1A by phosphorylation at Ser130 (SGEQAEGsPGGPGDS), Thr57 (NFDFVTEtPLEGDFA).
  Evidence (PMID 19364816; Homo sapiens): Extracellular signal-regulated kinase 2-dependent phosphorylation induces cytoplasmic localization and degradation of p21cip1. Phosphopeptide analysis of in vitro ERK2-phosphorylated p21(Cip1) revealed two phosphorylation sites, Thr57 and Ser130.
  Evidence (PMID 19364816; Homo sapiens): We have shown that erk2 interacts with and phosphorylates p21cip1, promoting p21cip1_ubiquitination. We identified two erk2 phosphorylation sites, thr57 and ser130, in p21cip1_and showed that phosphorylation of these residues increases p21cip1_cytoplasmic distribution and proteasome-dependent degradation.
49. ERK1/2 (protein family) up-regulates Proliferation (phenotype) (indirect).
  Evidence (PMID 11602185; Homo sapiens, monocyte, skeletal muscle): The GM-CSF promoted cell survival and proliferation correlated with MEK-1 dependent ERK1/2, Elk-1 and CREB phosphorylation and Egr-1, c-Fos expression as well as with increased STAT-5, AP-1, c-Myb and NF-kappaB DNA-binding.
  Evidence (PMID 24743741; Homo sapiens): Activation of PDGFRα stimulates proliferation of PDGFRα(+) cells through PI3K-Akt and MEK2-MAPK signaling pathways, and aberrant accumulation of PDGFRα(+) cells was conspicuous in muscles of patients with both genetic and non-genetic muscle diseases.
  Evidence (PMID 20219869; Mus musculus): Furthermore, stimulation of myoblasts with CCL2, CCL3, or CCL4 was sufficient to induce phosphorylation and activation of ERK1/2. This outcome may be functionally important because ERK1/2 activation is a component of the pathway through which many mitogenic growth factors can stimulate cell proliferation.
  Evidence (PMID 19819937; Homo sapiens): In addition to the JAK2–STAT5 pathway, the Ras GTPase–extracellular signal-regulated kinase (Ras–ERK) pathway has also been implicated in signaling of IL-5 and is important for IL-5-dependent cell survival, proliferation and differentiation of eosinophils.
  Evidence (PMID 20219869; Homo sapiens, skeletal muscle): ERK1/2 activation is a component of the pathway through which many mitogenic growth factors can stimulate cell proliferation
50. ERK1/2 (protein family) stabilizes MYC by phosphorylation at Ser62 (LLPTPPLsPSRRSGL).
  Evidence (PMID 11018017; Rattus norvegicus, embryonic fibroblast): Phosphorylation of Ser 62 is required for Ras-induced stabilization of Myc, likely mediated through the action of ERK.
51. ERK1/2 (protein family) up-regulates the activity of GAB1 by phosphorylation at Thr312 (ISYDIPPtPGNTYQI), Ser597 (VPMNPNLsSEDPNLF), Ser454 (YVPMNPNsPPRQHSS), Thr476 (EANYVPMtPGTFDFS).
  Evidence (PMID 15379552; Homo sapiens): Erk phosphorylation enhances hgf-dependent gab1/pi3k but inhibits egf-dependent gab1/pi3k association and activation implicates that mapk activation provides another specific regulatory mechanism which can result in divergent effects for distinct rtks.we identified four serine and two threonine residues that are phosphorylated by erk in vitro. Five of these phosphorylation sites (t312, s454, t476, s581, s597)
52. ERK1/2 (protein family) down-regulates the activity of BRAF by phosphorylation at Ser151 (VARSNPKsPQKPIVR).
  Evidence (PMID 21478863; Homo sapiens, melanoma cell): We show that overactivation of the MAPK pathway, induced by the oncogenic Ras in melanoma, induces constitutive phosphorylation of BRAF on Ser151 by ERK, which inhibits NRAS-BRAF interaction
53. ERK1/2 (protein family) down-regulates SOS1 by phosphorylation at Ser1193 (QPTSKAYsPRYSISD), Ser1178 (IMSKHLDsPPAIPPR).
  Evidence (PMID 20724475; Homo sapiens): ERK activation was sufficient for the SOS1 phosphorylation and resulting inhibition of EGF-induced Ras activation. This result also showed that SOS1 could be phosphorylated by ERK in the absence of association with EGFR at the plasma membrane, which is a phosphotyrosine-dependent process.
54. AKT (protein family: AKT1, AKT2, AKT3) down-regulates the activity of FOXO1 by phosphorylation at Thr24 (LPRPRSCtWPLPRPE), Ser319 (TFRPRTSsNASTISG), Ser256 (SPRRRAAsMDNNSKF).
  Evidence (PMID 21440011; Homo sapiens): Phosphorylation of FoxOs by Akt inhibits transcriptional functions of FoxOs and contributes to cell survival, growth and proliferation.The PI3K/Akt signaling regulates cell proliferation and survival in part by phosphorylating FoxOs to promote their interaction with 14-3-3 protein that results in nuclear exclusion and eventual ubiquitin proteasome pathway (UPP)-dependent degradation of FoxOs
  Evidence (PMID 21798082; Homo sapiens): Akt inactivates protein degradation by phosphorylating and thus repressing the transcription factors of the foxo family, and stimulates protein synthesis via the mammalian target of rapamycin (mtor) and glycogen synthase kinase 3b (gsk3b).
  Evidence (PMID 18423396; Mus musculus, MEF cell): Akt1/PKBalpha was found to be the major regulator of phosphorylation and nuclear export of FoxO1, whose presence in the nucleus strongly attenuates adipocyte differentiation
  Evidence (PMID 10377430; in vitro, CV-1 cell): Here we show that the activation of phosphatidylinositol 3 (PI3) kinase by extracellular growth factors induces phosphorylation, nuclear export, and transcriptional inactivation of FKHR1, a member of the FKHR subclass of the forkhead family of transcription factors. Protein kinase B (PKB)/Akt, a key mediator of PI3 kinase signal transduction, phosphorylated recombinant FKHR1 in vitro at threonine-24 and serine-253. Mutants FKHR1(T24A), FKHR1(S253A), and FKHR1(T24A/S253A) were resistant to both PKB/Akt-mediated phosphorylation and PI3 kinase-stimulated nuclear export.
  Evidence (PMID 11237865; Homo sapiens): The transcription factor, forkhead in rhabdomyosarcoma (fkhr), is phosphorylated at three amino acid residues (thr-24, ser-256 and ser-319) by protein kinase b (pkb)alpha.Fkhr (forkhead in rhabdomyosarcoma), afx (all1 fused gene from chromosome x) and fkhrl1 (fkhr-like 1) are phosphorylated directly by pkb in cells, preventing them from stimulating gene transcription and leading to their exit from the nucleus
  Evidence (PMID 10377430; in vitro, CV-1 cell): Here we show that the activation of phosphatidylinositol 3 (PI3) kinase by extracellular growth factors induces phosphorylation, nuclear export, and transcriptional inactivation of FKHR1, a member of the FKHR subclass of the forkhead family of transcription factors. Protein kinase B (PKB)/Akt, a key mediator of PI3 kinase signal transduction, phosphorylated recombinant FKHR1 in vitro at threonine-24 and serine-253. Mutants FKHR1(T24A), FKHR1(S253A), and FKHR1(T24A/S253A) were resistant to both PKB/Akt-mediated phosphorylation and PI3 kinase-stimulated nuclear export. These results indicate that phosphorylation by PKB/Akt negatively regulates FKHR1 by promoting export from the nucleus.
  Evidence (PMID 30519351; Homo sapiens, PANC-1 cell): The results showed that TNC induced the cytoplasmic translocation of pFOXO1 via regulation of AKT activation. As shown in Fig. 3C, stimulation of PANC-1 cells with exogenous TNC markedly increased the phosphorylation of AKT and FOXO1. Our study showed that pFOXO1 translocates from the nucleus to the cell cytoplasm after exogenous TNC treatment, which indicates that its transcriptional activity was inhibited.

Genes: AKT1, AKT2, AKT3, BRAF, CCND1, CDK4, CDKN1A, CDKN2A, CTNNB1, F8TAD1, FGF1, FGFR4, FOXO1, GAB1, GRB2, HGF, IGF1, IGF1R, IGF2, J9SW06, KRAS, MAP2K1, MAP2K2, MAPK1, MAPK3, MET, MYC, MYOD1, MYOG, PAX3, PAX7, PDGFA, PDGFB, PDGFRA, PDPK1, PIK3CA, SOS1, SRC, STAT3, TBX2